COUP-TFII Revisited: Its Role in Metabolic Gene Regulation
COUP-TFII Revisited: Its Role in Metabolic Gene Regulation. Usman M. Ashraf, et al. Steroids. 2019 Jan;141:63-69. PMC6435262, F2

Under low glucose conditions, COUP-TFII expression is promoted by the FOXO1 transcription factor. Elevated COUP-TFII levels will then modulate insulin secretion by a still undefined mechanism (not shown). In response to high glucose, insulin is secreted from β-cells. By autocrine signaling, insulin targets its own receptor on β-cells to activate the phosphoinositide 3-kinase (PI3K) pathway, leading to activation of AKT and phosphorylation of FOXO1, driving down COUP-TFII expression.

Automatic matches of the figure's words to Homo sapiens gene names (unchecked): AKT3, FOXO1, AKT1, AKT2, NR2F2
